# Pleiotrophin (gene PTN, UniProt P21782, BMDBP01412)

Organism: Bos taurus
Type: enzyme
General function: Involved in growth factor activity
Specific function: Secreted growth factor that induces neurite outgrowth and which is mitogenic for fibroblasts, epithelial, and endothelial cells (PubMed:1550956). Binds anaplastic lymphoma kinase (ALK) which induces MAPK pathway activation, an important step in the anti-apoptotic signaling of PTN and regulation of cell proliferation. Binds to cell-surface target proteins via their chondroitin sulfate groups. Down-regulates PTPRZ1 activity.

## Associated metabolites
Heparin